Category: E;M;O
Organism: Homo sapiens
Source: CancerGeneCensus, tissue type

Members (5):
APC, CTNNB1, DICER1, STK11, VHL